Organism: Homo sapiens
Source: CORUM
Cell line: in vitro
Purification: electrophoretic mobility shift assay
Reference: PMID 7566127

Subunits (3):
- NCOR2 (nuclear receptor corepressor 2): Nuclear receptor corepressor 2
- RARA (retinoic acid receptor alpha): Retinoic acid receptor alpha
- RXRA (retinoid X receptor alpha): Retinoic acid receptor RXR-alpha

Complex: NCOR2-RARA-RXRA complex
Retinoids bind to six distinct nuclear receptors in mammals, altering the transcriptional activity of these transcription factors from repressors to activators of gene expression. The retinoic acid receptors (RARs) and retinoid X receptors mediate both the organismal and cellular effects of intracellular retinoic acids. NCOR2 is a silencing mediator (co-repressor) for retinoid and thyroid-hormone receptors.
Synonyms: NCOR2-NR1B1-NR2B1 complex
Functions: cellular response to hormone stimulus; negative regulation of DNA-templated transcription; cellular response to retinoic acid
Drugs: It was shown that alitretinoin (9-cis retinoic acid) reduces the interaction of RARA with NCOR2 (SMRT) leading to a dissociation of the NCOR2-RARA-RXRA complex (PMID: 7566127).
